Possible Mus musculus genes, matched automatically to the figure's text: Ccd, pc, ci

Caption: Finding alternative Ca2+ entry mechanisms in ductal epithelia afflicted with polycystic kidney disease: A possible therapeutic benefit? In both genetic forms of PKD, proteins affected by mutation appear to cluster in the apical central monocilium in renal collecting duct epithelia and in ductal epithelia from other tissues. In mouse and human forms of PKD, this cilium is deficient (either abnormal in function or malformed). Apical monocilia have been shown to mediate touch- or flow-induced Ca2+ entry. The latter would be a physiological stimulus for the collecting duct, where tubular fluid flows over it continually. In the absence of a competent monocilium, opening of an alternative Ca2+ entry channel or pathway could recover this cilium-specific Ca2+signaling.
Paper: Extracellular zinc and ATP-gated P2X receptor calcium entry channels: New zinc receptors as physiological sensors and therapeutic targets. Erik M. Schwiebert, et al. Purinergic Signal. 2005 Dec;1(4):299-310. PMC2096558, F6
Pathway figure: Extracellular zinc and ATP-gated P2X receptor calcium entry channels: New zinc receptors as physiological sensors and therapeutic targets
